TGDS promotes the completion of UXS1 catalytic cycle when NAD(+) levels are low (Human).
GO-CAM causal activity model. Organism: Homo sapiens.

Steps, upstream to downstream:
1. UDP-glucose 4,6-dehydratase activity, enabled by TGDS [direct assay: PMID 40836090]
   occurs in: Golgi apparatus [PMID 40836090]
   part of: glycosaminoglycan biosynthetic process [PMID 40836090]
   directly positively regulates (+) step 3 (UXS1 UDP-glucuronate decarboxylase activity) [direct assay: PMID 40836090]

2. UDP-glucose 6-dehydrogenase activity, enabled by UGDH [direct assay: PMID 27966912]
   input: UDP-alpha-D-glucose(2-) [PMID 27966912]
   part of: UDP-glucuronate biosynthetic process (part of glycosaminoglycan biosynthetic process) [PMID 27966912]
   provides input for step 3 (UXS1 UDP-glucuronate decarboxylase activity) [direct assay: PMID 27966912]

3. UDP-glucuronate decarboxylase activity, enabled by UXS1 [direct assay: PMID 22810237, PMID 23072385, PMID 25521717]
   occurs in: Golgi apparatus [PMID 40836090]
   output: UDP-alpha-D-xylose(2-) [PMID 22810237, PMID 23072385, PMID 25521717]
   part of: UDP-D-xylose biosynthetic process (part of glycosaminoglycan biosynthetic process) [PMID 22810237, PMID 25521717]

Gene products: TGDS, UGDH, UXS1